Casini2022 - genome scale metabolic model (iMTD22IC) of Methanothermobacter thermautotrophicus Delta H (BioModels MODEL2211290001): Exchange and demand reactions
Organism: Methanothermobacter thermautotrophicus str. Delta H
46 reactions.

Boundary reactions, extracellular, both ways: hydroxypyruvaldehyde phosphate, 2,3-dioxopropyl dihydrogen phosphate; 2-iminoacetate, Dehydroglycine; Acetaldehyde; nicotinate, 3-pyridinecarboxylic acid; Glycolaldehyde, Hydroxyacetaldehyde; Urea, Carbamide; S-Adenosyl-4-methylthio-2-oxobutanoate; biomass (Extracellular); Nicotinamide, Vitamin PP, Niacinamide; carbon dioxide; methane; H2, dihydrogen; Nickel ion, Ni2+_e; Cobalt ion, Co2+_ex; Iron II ion, Fe2+_e; Zinc cation, Zn2+_e; Magnesium cation, Mg2+_e; Calcium cation, Ca2+_e; Potassium cation, K+_e; Molybdate ion, MoO42-_e; Tungstate, WO42-_e; Sodium cation, Na+_e; Phosphate; Extracellular proton, H+_e; Propanoate, Propionate; Biotin, Vitamin H, Coenzyme R; 2-deoxy-D-glucose, 2-deoxyglucose; Nitrogen, dinitrogen; L-Cysteine; water; D-Glycerate, Glycerate, (R)-Glycerate, Glyceric acid; Ammonia; formate (extracellular); Acetate (extracellular; 5-Aminolevulinate (extracellular), 5-amino-4-oxopentanoate, 5-amino-4-oxo-pentanoic acid, 5-amino-levulinic acid; Pyruvate (extracellular); Succinate (extracellular); carbon monoxide (extracellular); Hydrogen sulfide (extracellular); Phenylacetic acid, phenylacetate (extracellular); 4-Hydroxyphenylacetate (Extracellular); Indole-3-acetate, Indole-3-acetic acid, (Indol-3-yl)acetate (extracellular); 4-Aminobenzoate, AB, 4-aminobenzoic acid (extracellular); Fumarate, Fumaric acid (extracellular); L-Proline; 5'-Deoxyadenosine, 5'-da.